3-hydroxyacyl-CoA dehydrogenase
KEGG ortholog K07516
Symbol: fadN
EC: 1.1.1.35

Reactions catalysed
(S)-3-Hydroxybutanoyl-CoA + NAD+ <=> Acetoacetyl-CoA + NADH + H+ (R01975)
(S)-3-Hydroxyhexadecanoyl-CoA + NAD+ <=> 3-Oxopalmitoyl-CoA + NADH + H+ (R04737)
(S)-3-Hydroxytetradecanoyl-CoA + NAD+ <=> 3-Oxotetradecanoyl-CoA + NADH (R04739)
(S)-3-Hydroxydodecanoyl-CoA + NAD+ <=> 3-Oxododecanoyl-CoA + NADH + H+ (R04741)
(S)-Hydroxydecanoyl-CoA + NAD+ <=> 3-Oxodecanoyl-CoA + NADH + H+ (R04743)
(S)-3-Hydroxyoctanoyl-CoA + NAD+ <=> 3-Oxooctanoyl-CoA + NADH + H+ (R04745)
(S)-Hydroxyhexanoyl-CoA + NAD+ <=> 3-Oxohexanoyl-CoA + NADH + H+ (R04748)
3-Hydroxypimeloyl-CoA + NAD+ <=> 3-Oxopimeloyl-CoA + NADH + H+ (R05305)

Pathways
Fatty acid degradation (map00071)
Benzoate degradation (map00362)
Butanoate metabolism (map00650)
Metabolic pathways (map01100)
Microbial metabolism in diverse environments (map01120)
Carbon metabolism (map01200)
Fatty acid metabolism (map01212)

Modules
beta-Oxidation (M00087)

Functional classification
Enzymes > 1. Oxidoreductases > 1.1  Acting on the CH-OH group of donors > 1.1.1  With NAD+ or NADP+ as acceptor > 1.1.1.35  3-hydroxyacyl-CoA dehydrogenase

Genes in model organisms
Bacillus subtilis subsp. subtilis 168: fadN

Cross-references
COG: COG1250 COG1024
GO: 0003857

References
Matsuoka H et al. Organization and function of the YsiA regulon of Bacillus subtilis involved in fatty acid degradation. J Biol Chem 282:5180-94 (2007) doi:10.1074/jbc.M606831200
